Pathway: selenocysteinyl-tRNA(Sec) biosynthesis
Organism: Pseudomonas fluorescens (strain SBW25)

Class: Aminoacyl-tRNA biosynthesis

Sub-pathway: L-seryl-tRNA(Sec) from L-serine and tRNA(Sec)
Step 1 of 1: Serine--tRNA ligase, gene serS (PFLU_3797), UniProt C3JY54, EC 6.1.1.11
  tRNA(Ser) + L-serine + ATP = L-seryl-tRNA(Ser) + AMP + diphosphate + H(+) [RHEA:12292]
  tRNA(Sec) + L-serine + ATP = L-seryl-tRNA(Sec) + AMP + diphosphate + H(+) [RHEA:42580]
  Location: Cytoplasm
  Evidence for the pathway: by sequence model
